Pyridoxal 5'-phosphate salvage in Shigella dysenteriae serotype 1 (strain Sd197)

Class: Cofactor metabolism

Sub-pathway: pyridoxal 5'-phosphate from pyridoxal
Step 1 of 1: Pyridoxine/pyridoxal/pyridoxamine kinase, gene pdxK (SDY_2615), UniProt Q32DD5, EC 2.7.1.35
  pyridoxal + ATP = pyridoxal 5'-phosphate + ADP + H(+) [RHEA:10224]
  pyridoxine + ATP = pyridoxine 5'-phosphate + ADP + H(+) [RHEA:25108]
  pyridoxamine + ATP = pyridoxamine 5'-phosphate + ADP + H(+) [RHEA:25104]
  Cofactors: Mg(2+)
  Evidence for the pathway: by sequence model
Step 1 of 1: Pyridoxal kinase PdxY, gene pdxY (SDY_1859), UniProt Q32FD7, EC 2.7.1.35
  pyridoxal + ATP = pyridoxal 5'-phosphate + ADP + H(+) [RHEA:10224]
  Cofactors: Mg(2+)
  Evidence for the pathway: by sequence model

Sub-pathway: pyridoxamine 5'-phosphate from pyridoxamine
Step 1 of 1: Pyridoxine/pyridoxal/pyridoxamine kinase, gene pdxK (SDY_2615), UniProt Q32DD5, EC 2.7.1.35
  pyridoxal + ATP = pyridoxal 5'-phosphate + ADP + H(+) [RHEA:10224]
  pyridoxine + ATP = pyridoxine 5'-phosphate + ADP + H(+) [RHEA:25108]
  pyridoxamine + ATP = pyridoxamine 5'-phosphate + ADP + H(+) [RHEA:25104]
  Cofactors: Mg(2+)
  Function: B6-vitamer kinase involved in the salvage pathway of pyridoxal 5'-phosphate (PLP). Catalyzes the phosphorylation of pyridoxine (PN), pyridoxal (PL), and pyridoxamine (PM), forming their respective 5'-phosphorylated esters, i.e. PNP, PLP and PMP.
  Evidence for the pathway: by sequence model

Sub-pathway: pyridoxal 5'-phosphate from pyridoxamine 5'-phosphate
Step 1 of 1: Pyridoxine/pyridoxamine 5'-phosphate oxidase, gene pdxH (SDY_1861), UniProt Q32FD5, EC 1.4.3.5
  pyridoxamine 5'-phosphate + O2 + H2O = pyridoxal 5'-phosphate + H2O2 + NH4(+) [RHEA:15817]
  pyridoxine 5'-phosphate + O2 = pyridoxal 5'-phosphate + H2O2 [RHEA:15149]
  Cofactors: FMN
  Evidence for the pathway: by sequence model

Sub-pathway: pyridoxine 5'-phosphate from pyridoxine
Step 1 of 1: Pyridoxine/pyridoxal/pyridoxamine kinase, gene pdxK (SDY_2615), UniProt Q32DD5, EC 2.7.1.35
  pyridoxal + ATP = pyridoxal 5'-phosphate + ADP + H(+) [RHEA:10224]
  pyridoxine + ATP = pyridoxine 5'-phosphate + ADP + H(+) [RHEA:25108]
  pyridoxamine + ATP = pyridoxamine 5'-phosphate + ADP + H(+) [RHEA:25104]
  Cofactors: Mg(2+)
  Evidence for the pathway: by sequence model

Sub-pathway: pyridoxal 5'-phosphate from pyridoxine 5'-phosphate
Step 1 of 1: Pyridoxine/pyridoxamine 5'-phosphate oxidase, gene pdxH (SDY_1861), UniProt Q32FD5, EC 1.4.3.5
  pyridoxamine 5'-phosphate + O2 + H2O = pyridoxal 5'-phosphate + H2O2 + NH4(+) [RHEA:15817]
  pyridoxine 5'-phosphate + O2 = pyridoxal 5'-phosphate + H2O2 [RHEA:15149]
  Cofactors: FMN
  Function: Catalyzes the oxidation of either pyridoxine 5'-phosphate (PNP) or pyridoxamine 5'-phosphate (PMP) into pyridoxal 5'-phosphate (PLP).
  Evidence for the pathway: by sequence model
